Reactions of EC class 1.13.12 outside named pathways (BKMS-react)

1. Cypridina luciferin + O2 = oxidized Cypridina luciferin + CO2 + hnu
   enzyme: Cypridina-luciferin 2-monooxygenase (EC 1.13.12.6)
   note: multi-step reaction   possibly intermediate; natural substrates, multi-step reaction, generic
   ids: KEGG R04063; MetaCyc CYPRIDINA-LUCIFERIN-2-MONOOXYGENASE-RXN; BRENDA BR40463
2. Oplophorus luciferin + O2 = oxidized Oplophorus luciferin + CO2 + hnu
   enzyme: Oplophorus-luciferin 2-monooxygenase (EC 1.13.12.13); calcium-regulated photoprotein (EC 1.13.12.24); Renilla-type luciferase (EC 1.13.12.5)
   note: natural substrates, generic
   ids: KEGG R07128; MetaCyc RXN-3361; BRENDA BR48025,BS372485
3. ATP + arachidonate + CoA = AMP + diphosphate + arachidonoyl-CoA
   enzyme: firefly luciferase (EC 1.13.12.7)
   note: natural substrates
   ids: KEGG R01598; MetaCyc ARACHIDONATE--COA-LIGASE-RXN; BRENDA BR66
4. canavanine + O2 = 3-guanidoxypropionamide + CO2 + H2O
   enzyme: arginine 2-monooxygenase (EC 1.13.12.1)
   note: natural substrates
   ids: MetaCyc RXN-21800; BRENDA BS288842
5. menadiol + dioxygen = menadione + H2O
   enzyme:  (EC 1.13.12)
   note: natural substrates
   ids: MetaCyc RXN0-3441; BRENDA BS417252
6. 2-oxoglutarate + dioxygen + L-arginine + H+ = ethene + CO2 + succinate + guanidinium + (S)-1-pyrroline-5-carboxylate + H2O
   enzyme: 2-oxoglutarate dioxygenase (ethene-forming) (EC 1.13.12.19)
   note: This is an overall reaction catalyzed by the enzyme |FRAME: MONOMER-16773|. The enzyme catalyzes two simultaneous reactions. In one reaction 2-oxoglutarate is dioxygenated to form one molecule of ethylene and three molecules of carbon dioxide. In the other reaction both 2-oxoglutarate and |FRAME: ARG| are mono-oxygenated to yield |FRAME: SUC| plus |FRAME: CARBON-DIOXIDE| and |FRAME: CPD-13518|, respectively. The latter is further transformed to |FRAME: CPD0-1470| and |FRAME: L-DELTA1-PYRROLINE_5-CARBOXYLATE|.; natural substrates
   ids: MetaCyc RXN-12535; BRENDA BS440097
7. Watasenia luciferin + O2 = oxidized Watasenia luciferin + CO2 + hnu
   enzyme: Watasenia-luciferin 2-monooxygenase (EC 1.13.12.8)
   note: multi-step reaction   possibly intermediate; natural substrates, multi-step reaction
   ids: KEGG R04078; BRENDA BR40462
8. coelenterazine h + O2 = excited coelenteramide h monoanion + CO2
   enzyme: Renilla-type luciferase (EC 1.13.12.5)
   note: natural substrates
   ids: KEGG R03137; BRENDA BR40464
9. D-firefly luciferin + O2 + ATP = firefly oxyluciferin + CO2 + AMP + diphosphate + hnu
   enzyme: firefly luciferase (EC 1.13.12.7)
   note: multi-step reaction; natural substrates, multi-step reaction
   ids: KEGG R04036; BRENDA BR43829
10. (S)-malate + O2 = oxaloacetate + H2O2
   enzyme: lactate 2-monooxygenase (EC 1.13.12.4)
   note: natural substrates
   ids: KEGG R00360; BRENDA BS188783
11. D-firefly luciferin + dioxygen + ATP = hnu + excited state firefly oxyluciferin + CO2 + diphosphate + AMP
   enzyme: firefly luciferase (EC 1.13.12.7)
   note: natural substrates, generic
   ids: MetaCyc 1.13.12.7-RXN
12. coelenterazine + dioxygen = excited coelenteramide monoanion + CO2 + H+
   enzyme: Renilla-type luciferase (EC 1.13.12.5)
   note: natural substrates
   ids: MetaCyc RENILLA-LUCIFERIN-2-MONOOXYGENASE-RXN
13. 3-aci-nitropropanoate + dioxygen = 3-oxopropanoate + nitrite + [unspecified degradation products]
   enzyme: nitronate monooxygenase (EC 1.13.12.16)
   note: natural substrates, generic
   ids: MetaCyc RXN-16322
14. [protein]-L-tryptophan + dioxygen = tryptophan tryptophylquinone + H2O
   enzyme:  (EC 1.13.12)
   note: This reaction likely describes the sum of at least two different reactions. Incorporation of oxygen into Trp 57 has been shown to occur in two independent monooxygenation steps, the second of which requires the MauG protein. Furthermore, the cross-linking of Trp 57 and Trp 108, and the second monooxygenation, appear to be coupled. The numbering of the amino acids is based on the enzyme from |FRAME: TAX-266| |CITS: [12641453][15888309]|.; natural substrates, protein
   ids: MetaCyc RXN-16453
15. reduced krill luciferin + dioxygen = oxidized krill luciferin + H2O + hnu
   enzyme: dinoflagellate luciferase (EC 1.13.12.18)
   note: natural substrates, generic
   ids: MetaCyc RXN-18838
16. apoaequorin + coelenterazine + dioxygen + Ca2+ = excited state blue fluorescent protein + CO2
   enzyme: calcium-regulated photoprotein (EC 1.13.12.24)
   note: natural substrates, protein
   ids: MetaCyc RXN-18879
17. dihydrotoxoflavin + dioxygen = 1-[(6E)-5-hydroxy-1-methyl-1,6-dihydro-1,2,4-triazin-6-ylidene]-3-methylurea + CO2
   enzyme:  (EC 1.13.12.M3)
   note: natural substrates
   ids: MetaCyc RXN-19528
18. L-homoarginine + dioxygen = delta-guanidovaleramide + CO2 + H2O
   enzyme: arginine 2-monooxygenase (EC 1.13.12.1)
   note: natural substrates
   ids: MetaCyc RXN-21801
19. 5-deoxy-dihydrokalafungin + dioxygen = dihydrokalafungin + H2O
   enzyme:  (EC 1.13.12)
   note: ActVA-ORF6, with molecular oxygen, catalyzes the oxidation of 5-deoxy-dihydrokalafungin |CITS: [9209048]| |CITS: [12514126]|.; natural substrates
   ids: MetaCyc RXN1A0-6318
20. dioxygen + coelenterazine disulfonate + ATP + H2O = ground-state coelenteramide disulfonate + CO2 + AMP + diphosphate + H+ + hnu
   enzyme: Watasenia-luciferin 2-monooxygenase (EC 1.13.12.8)
   note: natural substrates, generic
   ids: MetaCyc WATASEMIA-LUCIFERIN-2-MONOOXYGENASE-RXN
21. coelenterazine h + O2 = coelenterazine h dioxetanone
   enzyme: Renilla-type luciferase (EC 1.13.12.5)
   note: natural substrates
   ids: BRENDA BR52135
22. aromatic amine + 1/2 O2 = aromatic aldehyde + NH3 + H2O
   enzyme: 3,4-dihydroxyphenylalanine oxidative deaminase (EC 1.13.12.15)
   note: natural substrates, generic
   ids: BRENDA BS398732
23. D-tryptophan methyl ester + 1/2 O2 = methyl 3-(1H-indol-3yl)-2-oxopropanoate + NH3
   enzyme: 3,4-dihydroxyphenylalanine oxidative deaminase (EC 1.13.12.15)
   note: natural substrates
   ids: BRENDA BS398854
24. Renilla luciferin + O2 = oxidized Renilla luciferin + CO2 + hv
   enzyme: Renilla-type luciferase (EC 1.13.12.5)
   note: natural substrates, generic
   ids: BRENDA BS288825
25. coelenterazine h dioxetanone = excited coelenteramide h monoanion + CO2
   enzyme: Renilla-type luciferase (EC 1.13.12.5)
   note: natural substrates
   ids: BRENDA BR52136
26. Cypridina luciferin + O2 = oxidized Cypridina luciferin + CO2 + hv
   enzyme: Cypridina-luciferin 2-monooxygenase (EC 1.13.12.6)
   note: natural substrates, generic
   ids: BRENDA BS288824
27. Watasenia luciferin + O2 = oxidized Watasenia luciferin + CO2 + hv
   enzyme: Watasenia-luciferin 2-monooxygenase (EC 1.13.12.8)
   note: natural substrates, generic
   ids: BRENDA BS288823
28. [apoaequorin] + coelenterazine + O2 + 3 Ca2+ = [excited state blue fluorescent protein] + CO2
   enzyme: calcium-regulated photoprotein (EC 1.13.12.24)
   note: natural substrates
   ids: BRENDA BR52285
29. Oplophorus luciferin + O2 = oxidized Oplophorus luciferin + CO2 + hv
   enzyme: Oplophorus-luciferin 2-monooxygenase (EC 1.13.12.13); Renilla-type luciferase (EC 1.13.12.5)
   note: natural substrates, generic
   ids: BRENDA BS359222
30. 3 propionate-3-nitronate + O2 = 3 malonic semialdehyde + nitrite + 2 nitrate + H2O2
   enzyme: nitronate monooxygenase (EC 1.13.12.16)
   note: natural substrates
   ids: BRENDA BS442169
31. dinoflagellate luciferin + O2 = oxidized dinoflagellate luciferin + H2O + hv
   enzyme: dinoflagellate luciferase (EC 1.13.12.18)
   note: natural substrates, generic
   ids: BRENDA BS413356
32. [apoaequorin containing coelenterazine] + O2 = [aequorin]
   enzyme: calcium-regulated photoprotein (EC 1.13.12.24)
   note: natural substrates
   ids: BRENDA BR52287
33. [aequorin] 1,2-dioxetan-3-one = [excited state blue fluorescent protein] + CO2
   enzyme: calcium-regulated photoprotein (EC 1.13.12.24)
   note: natural substrates, generic
   ids: BRENDA BR52289
34. [aequorin] + 3 Ca2+ = [aequorin] 1,2-dioxetan-3-one
   enzyme: calcium-regulated photoprotein (EC 1.13.12.24)
   note: natural substrates, generic
   ids: BRENDA BR52288
35. [apoaequorin] + coelenterazine = [apoaequorin containing coelenterazine]
   enzyme: calcium-regulated photoprotein (EC 1.13.12.24)
   note: natural substrates
   ids: BRENDA BR52286
36. ethylnitronate + O2 = acetaldehyde + nitrite + other products
   enzyme: nitronate monooxygenase (EC 1.13.12.16)
   note: natural substrates, generic
   ids: BRENDA BR49416
37. luciferin + O2 + ATP = oxyluciferin + AMP + diphosphate + CO2 + light
   enzyme: firefly luciferase (EC 1.13.12.7)
   note: natural substrates, generic
   ids: BRENDA BS231420
38. coelenterazine disulfate + ATP + O2 + H2O = coelenteramide disulfate + AMP + CO2 + diphosphate
   enzyme: firefly luciferase (EC 1.13.12.7)
   note: natural substrates
   ids: BRENDA BS319450
39. Arachnocampa luciferin + O2 + ATP = Arachnocampa oxyluciferin + CO2 + AMP + diphosphate + hv
   enzyme: Arachnocampa luciferase (EC 1.13.12.B5)
   note: natural substrates, generic
   ids: BRENDA BR53491
40. Photinus luciferin + O2 + ATP = oxidized Photinus luciferin + CO2 + H2O + AMP + diphosphate + hv
   enzyme: firefly luciferase (EC 1.13.12.7)
   note: natural substrates, generic
   ids: BRENDA BS319440